MIR29B2 (Homo sapiens): relations recorded in Comparative Toxicogenomics Database

MIR29B2 is affected by Silver [PMID 26551752]; sodium arsenite [PMID 29207610, 34032870].